ergot alkaloid biosynthetic gene cluster (FunBGCs FBGC00084)

Organism: Neotyphodium coenophialum e4163
Core enzymes: NRPS, NRPS, PT (DMATS)

Genes, in cluster order
- lpsB (AGN89902.1; 1351 aa, -): nonribosomal peptide synthetase LpsB
- easE (AGN89899.1; 605 aa, +): FAD-linked oxidoreductase EasE
- easF (AGN89894.1; 344 aa, +): methyltransferase EasF
- easA (AGN89897.1; 380 aa, +): probable inactive reductase EasA
- easH (AGN89900.1; 307 aa, -): 2OG-Fe(II)-dependent dioxygenase EasH
- dmaW (AGN89893.1; 450 aa, +): DMATS-type prenyltransferase DwaW. EC 2.5.1.34
- cloA (AGN89898.1; 506 aa, -): cytochrome P450 monooxygenase CloA
- easC (AGN89895.1; 476 aa, -): catalase EasC
- easD (AGN89896.1; 262 aa, -): short-chain dehydrogenase/reductase EasD
- lpsA (AGN89901.1; 3589 aa, +): nonribosomal peptide synthetase LpsA

References: PMID 23744053, doi:10.3390/toxins5061064